# TreR regulon

Organism: Escherichia coli str. K-12 substr. MG1655
Source: RegPrecise 3
Regulator type: Transcription factor
Regulation mode: repressor
Size: 2 genes in 1 operons
Method: comparative genomics reconstruction; positions are relative to the first gene's start codon

Regulated operons:
Operon treB-treC
  Site: TTTCGGGAACGTTCCCGTTT at -82 (score 6.8)
  treB (b4240): PTS system, trehalose-specific IIB component (EC 2.7.1.69) / PTS system, trehalose-specific IIC component (EC 2.7.1.69)
  treC (b4239): Trehalose-6-phosphate hydrolase (EC 3.2.1.93)

Biological process: Trehalose utilization
Effector: Trehalose-6-phosphate
Regulator family: LacI
Regulator locus tag: b4241
Regulog: TreR - Enterobacteriales
